# L-phenylalanine:2-oxo-acid aminotransferase
KEGG reaction R10499

Equation:
L-Phenylalanine + 2-Oxo acid <=> Phenylpyruvate + L-Amino acid

Compounds:
* L-Phenylalanine (C00079, C9H11NO2)
* L-Amino acid (C00151, C2H4NO2R)
* 2-Oxo acid (C00161, C2HO3R)
* Phenylpyruvate (C00166, C9H8O3)

Substrate-product pairs:
* L-Phenylalanine / Phenylpyruvate (RC00006)
* L-Amino acid / 2-Oxo acid (RC00025)

Pathways:
* 2-Oxocarboxylic acid metabolism (map01210)

Enzymes:
* (EC 2.6.1.-)
